Curated chemical-gene interactions, Comparative Toxicogenomics Database
Organism: Scrobicularia plana

The compound affects the activity of protein:
- GSR (PMID 22265760)

Compound: Mercury (MeSH D008628)
